Operon: polY1 to gndA operon
Species: Bacillus subtilis 168
Database: SubtiWiki

Genes in order:
1. polY1 (BSU_23870): translesion synthesis (TLS-) DNA polymerase Y1
2. gndA (BSU_23860): NADP-dependent phosphogluconate dehydrogenase
